MNXR196856: reaction in the MetaNetX namespace

Reaction: UDP (MNXM1102128) + I-antigens (MNXM738333) = UDP-alpha-D-galactose (MNXM1104754) + a beta-D-Gal-(1->4)-beta-D-GlcNAc-(1->3)-[beta-D-GlcNAc-(1->6)]-beta-D-Gal-(1->4)-N-acetyl-beta-D-GlcNAc derivative (MNXM148367)
Not balanced or not checked.
Compounds:
- UDP (MNXM1102128; chebi:58223), C9H11N2O12P2, charge -3, SMILES O=C1C=CN([C@@H]2O[C@H](COP(=O)([O-])OP(=O)([O-])[O-])[C@@H](O)[C@H]2O)C(=O)N1
- I-antigens (MNXM738333; seedM:cpd36535), C42H70N3O31*, charge 0, SMILES [*]O[C@@H]1O[C@H](CO)[C@@H](O[C@@H]2O[C@H](CO[C@@H]3O[C@H](CO)[C@@H](O[C@@H]4O[C@H](CO)[C@H](O)[C@H](O)[C@H]4O)[C@H](O)[C@H]3NC(C)=O)[C@H](O)[C@H](O[C@@H]3O[C@H](CO)[C@@H](O[C@@H]4O[C@H](CO)[C@H](O)[C@H](O)[C@H]4O)[C@H](O)[C@H]3NC(C)=O)[C@H]2O)[C@H](O)[C@H]1NC(C)=O
- UDP-alpha-D-galactose (MNXM1104754; chebi:66914), C15H22N2O17P2, charge -2, SMILES O=C1C=CN([C@@H]2O[C@H](COP(=O)([O-])OP(=O)([O-])O[C@H]3O[C@H](CO)[C@H](O)[C@H](O)[C@H]3O)[C@@H](O)[C@H]2O)C(=O)N1
- a beta-D-Gal-(1->4)-beta-D-GlcNAc-(1->3)-[beta-D-GlcNAc-(1->6)]-beta-D-Gal-(1->4)-N-acetyl-beta-D-GlcNAc derivative (MNXM148367; chebi:138372), C36H60N3O26*, charge 0, SMILES [*]O[C@@H]1O[C@H](CO)[C@@H](O[C@@H]2O[C@H](CO[C@@H]3O[C@H](CO)[C@@H](O)[C@H](O)[C@H]3NC(C)=O)[C@H](O)[C@H](O[C@@H]3O[C@H](CO)[C@@H](O[C@@H]4O[C@H](CO)[C@H](O)[C@H](O)[C@H]4O)[C@H](O)[C@H]3NC(C)=O)[C@H]2O)[C@H](O)[C@H]1NC(C)=O

The same reaction in each source database:
- ModelSEED rxn44374: UDP-D-galactopyranose + CPD-16494 = UDP + I-antigens
